lacticin Z biosynthetic gene cluster from Lactococcus lactis (MIBiG BGC0000522)

Organism: Lactococcus lactis (NCBI taxon 1358)
Biosynthetic class: ribosomal, RiPP (RiPP type Lanthipeptide)
Locus: AB740019.1
Annotation: completeness unknown, quality questionable.

Compounds
- lacticin Z: C281H447N71O68S, 5936.3423 Da; SMILES CC[C@H](C)[C@H](NC(=O)CNC(=O)[C@H](CC(C)C)NC(=O)[C@@H](NC(=O)[C@H](CCC(N)=O)NC(=O)[C@H](CCCCN)NC(=O)[C@@H](NC(=O)[C@H](CCCCN)NC(=O)[C@H](CCC(O)=O)NC(=O)[C@@H](NC(=O)[C@@H](NC(=O)[C@H](CC1=CNC2=C1C=CC=C2)NC(=O)[C@H](CC(O)=O)NC(=O)[C@@H](NC(=O)[C@H](C)NC(=O)[C@H](CCC(N)=O)NC(=O)CNC(=O)[C@H](C)NC(=O)[C@H](CC(N)=O)NC(=O)[C@@H](NC(=O)[C@H](CC1=CNC2=C1C=CC=C2)NC(=O)[C@H](CC(O)=O)NC(=O)[C@H](CC(C)C)NC(=O)[C@@H](NC(=O)[C@H](CCCCN)NC(=O)CNC(=O)[C@H](CCCCN)NC(=O)[C@H](CC(N)=O)NC(=O)[C@H](C)NC(=O)[C@H](CC1=CNC2=C1C=CC=C2)NC(=O)[C@H](C)NC(=O)[C@H](CC1=CNC2=C1C=CC=C2)NC(=O)[C@H](CCC(N)=O)NC(=O)[C@@H](NC(=O)[C@H](C)NC(=O)[C@H](CCCCN)NC(=O)[C@H](CO)NC(=O)CNC(=O)[C@H](CC1=CC=C(O)C=C1)NC(=O)[C@H](CCCCN)NC(=O)[C@H](C)NC(=O)[C@H](CC(C)C)NC(=O)[C@@H](NC(=O)[C@H](CCC(N)=O)NC(=O)[C@@H](NC(=O)[C@@H](NC(=O)[C@H](CCCCN)NC(=O)[C@H](CC(C)C)NC(=O)[C@H](CC1=CC=CC=C1)NC(=O)CNC(=O)[C@H](C)NC(=O)[C@@H](N)CCSC)C(C)C)C(C)C)[C@@H](C)CC)C(C)C)[C@@H](C)CC)[C@@H](C)CC)[C@@H](C)CC)C(C)C)C(C)C)[C@@H](C)CC)[C@@H](C)CC)C(=O)N[C@@H](CCCCN)C(O)=O; database ids npatlas:NPA018294

Genes, in cluster order
- orf1z (BAM73614.1; 185 aa, - strand): hypothetical protein
- orf2z (BAM73615.1; 192 aa, - strand): putative transcriptional regulator
- lnqZ (BAM73616.1; 53 aa, + strand): lacticin Z. predicted role: biosynthetic; domains Bacteriocin_IIi
- orf3z (BAM73617.1; 82 aa, + strand): membrane protein
- orf4z (BAM73618.1; 172 aa, + strand): membrane protein
- orf5z (BAM73619.1; 442 aa, + strand): membrane protein
- orf6z (BAM73620.1; 220 aa, + strand): ABC-2 type transporter
- orf7z (BAM73621.1; 263 aa, + strand): ATP-binding protein. predicted role: transport
- orf8z (BAM73622.1; 194 aa, - strand): prophage ps1 protein 16
- orf9z (BAM73623.1; 114 aa, - strand): prophage ps1 protein 15

References: PMID 23103973